A KEGG ortholog group

Reactions catalysed
- D-Lysine <=> (2R,5S)-2,5-Diaminohexanoate (R02852)
- (3S)-3,6-Diaminohexanoate <=> (3S,5S)-3,5-Diaminohexanoate (R03275)

Pathways
- Lysine degradation (map00310)
- D-Amino acid metabolism (map00470)
- Metabolic pathways (map01100)

Functional classification
- Enzymes > 5. Isomerases > 5.4  Intramolecular transferases > 5.4.3  Transferring amino groups > 5.4.3.3  lysine 5,6-aminomutase

Name of this ortholog: beta-lysine 5,6-aminomutase alpha subunit
KEGG ortholog K01844
Symbol: kamD
EC: 5.4.3.3

Cross-references
- GO: 0047702

References
- Kreimeyer A et al. Identification of the last unknown genes in the fermentation pathway of lysine. J Biol Chem 282:7191-7 (2007) doi:10.1074/jbc.M609829200
